Target: KCNMB4
Organism: Homo sapiens
Identifier: Q86W47
Protein name: Calcium-activated potassium channel subunit beta-4

Regulation collected from pathway and interaction resources:
1. CREB1 (Cyclic AMP-responsive element-binding protein 1) activates KCNMB4 [SPIKE; PMID 20864035]

Intercellular roles and location: cell surface, intracellular, ion channel, transmembrane, transporter